EFCAB9 (Homo sapiens): relations recorded in Comparative Toxicogenomics Database

EFCAB9 is affected by Arsenic [PMID 25304211]; aristolochic acid A [PMID 33212167]; malathion [PMID 37047231].